MNXR172890: tryptophan 2,3-dioxygenase

Reaction: Tryptophan 2,3-dioxygenase (MNXM1100216) + Fe(2+) (MNXM1370983) + heme b (MNXM249) + 6-Fluoro-DL-tryptophan (MNXM48360) = Enzyme-ferrous Fe(II) heme-Fluorotryptophan complex (MNXM1100219)
Not balanced or not checked.
Compounds:
- Tryptophan 2,3-dioxygenase (MNXM1100216; sabiorkM:31159)
- Fe(2+) (MNXM1370983; chebi:29033), Fe, charge 2, SMILES [Fe+2]
- heme b (MNXM249; chebi:60344), C34H30FeN4O4, charge -2, SMILES C=CC1=C(C)C2=CC3=C(C=C)C(C)=C4C=C5C(C)=C(CCC(=O)[O-])C6=[N+]5[Fe-2]5(N7C(=CC1=[N+]25)C(C)=C(CCC(=O)[O-])C7=C6)N43
- 6-Fluoro-DL-tryptophan (MNXM48360; chebi:182183), C11H11FN2O2, charge 0, SMILES NC(CC1=CNC2=C1C=CC(F)=C2)C(=O)O
- Enzyme-ferrous Fe(II) heme-Fluorotryptophan complex (MNXM1100219; sabiorkM:31162)
EC numbers: 1.13.11.11 (tryptophan 2,3-dioxygenase)

The same reaction in each source database:
- SABIO-RK 15116: Fe2+ + Heme + 6-Fluorotryptophan + Tryptophan 2,3-dioxygenase = Enzyme-ferrous Fe(II) heme-Fluorotryptophan complex
